3-aminopropanal (Homo sapiens): relations recorded in Recon X
Pathway Commons derived these pairs by rule from the database's reactions. Any PMIDs belong to those reactions, and may not test the pair.

3-aminopropanal is produced from trimethylenediaminium [PMID 8920635, 9653080, 15035803].
3-aminopropanal is used to produce beta-alanine [PMID 12586697].